Target: CYB561A3
Organism: Homo sapiens
Identifier: Q8NBI2
Protein name: Lysosomal membrane ascorbate-dependent ferrireductase CYB561A3

Regulation collected from pathway and interaction resources:
1. Binding partners, no direction known: RNF5 [HuRI, IntAct; PMID 25416956, 32296183]

Intercellular roles and location: intracellular, transmembrane